Organism: Homo sapiens
Source: CollecTRI
Content: signed transcription factor to target gene interactions collected from curated and text-mined resources

Repressed targets (10):
- BRCA1 (BRCA1 DNA repair associated): SIGNOR, TRRUST; PMID 20818429, 21681822, 23303449
- KRT18 (keratin 18): TRRUST (sign from the factor's usual mode); PMID 15831101
- RETN (resistin): NTNU curated; PMID 19564408
- CDKN2A (cyclin dependent kinase inhibitor 2A): SIGNOR; PMID 23303449
- CLDN7 (claudin 7): SIGNOR, TRRUST; PMID 19277896
- UBE2D3 (ubiquitin conjugating enzyme E2 D3): SIGNOR; PMID 21044962
- AGT (angiotensinogen): NTNU curated; PMID 19564408
- BRCA2 (BRCA2 DNA repair associated): TRRUST; PMID 18765668
- CDH1 (cadherin 1): SIGNOR; PMID 21681822
- VDR (vitamin D receptor): SIGNOR; PMID 18485278

Transcription factor: CTBP1 (C-terminal binding protein 1)
